Reaction: Na(+) (MNXM27) [side 1] + L-homoserine (MNXM353) [side 2] + L-methionine (MNXM738804) [side 1] = Na(+) (MNXM27) [side 2] + L-homoserine (MNXM353) [side 1] + L-methionine (MNXM738804) [side 2]
Mass and charge balanced. Transport between compartments.
Compounds:
- Na(+) (MNXM27; chebi:29101), Na, charge 1, SMILES [Na+]
- L-homoserine (MNXM353; chebi:57476), C4H9NO3, charge 0, SMILES [NH3+][C@@H](CCO)C(=O)[O-]
- L-methionine (MNXM738804; chebi:57844), C5H11NO2S, charge 0, SMILES CSCC[C@H]([NH3+])C(=O)[O-]

The same reaction in each source database:
- BiGG: L-Methionine [cytosol] + Sodium [cytosol] + L-Homoserine [extracellular] = L-Homoserine [cytosol] + L-Methionine [extracellular] + Sodium [extracellular]
- VMH: Sodium [extracellular] + L-homoserine [cytosol] + L-methionine [extracellular] => Sodium [cytosol] + L-methionine [cytosol] + L-homoserine [extracellular]

Names: Y+LAT2 Utilized transport

Source identifiers: BiGG r1745, VMH r1745
MetaNetX MNXR105672
